Protein: SP3 (Sp3 transcription factor)
Species: Homo sapiens
Database: PhosphoSitePlus regulatory sites
Protein type: C2H2-type zinc finger protein; DNA-binding
UniProt: Q02447

Modified sites with a known effect (4):
- S73 phosphorylation: CSKIGPPsPGDDEEE | function: activity, induced; protein stabilization | process: transcription, induced | PMID 17685427
- K120 sumoylation: SATPTTIkDEAGNLV | function: intracellular localization; activity, inhibited | process: transcription, inhibited | PMID 12419227
- K551 acetylation: SPADIRIkEEEPDPE | process: transcription, induced | PMID 15554904
- K551 sumoylation: SPADIRIkEEEPDPE | function: intracellular localization; activity, inhibited | process: transcription, inhibited | PMID 12419227; 15247228; 15494207
